Organism: Neisseria meningitidis serogroup C (strain 053442)

Sub-pathway: phosphatidylethanolamine from CDP-diacylglycerol
Step 2 of 2: Phosphatidylserine decarboxylase proenzyme, gene psd (NMCC_0907), UniProt A9M4G3, EC 4.1.1.65
  a 1,2-diacyl-sn-glycero-3-phospho-L-serine + H(+) = a 1,2-diacyl-sn-glycero-3-phosphoethanolamine + CO2 [RHEA:20828]
  Cofactors: pyruvate
  Location: Cell membrane; Peripheral membrane protein
  Function: Catalyzes the formation of phosphatidylethanolamine (PtdEtn) from phosphatidylserine (PtdSer).
  Evidence for the pathway: by sequence model

Pathway: phosphatidylethanolamine biosynthesis (phospholipid metabolism) in Neisseria meningitidis serogroup C (strain 053442).
